Dehydrogenase/reductase SDR family member 13 (gene DHRS13, UniProt Q17QU7, BMDBP01015)

Organism: Bos taurus
Type: enzyme
EC: 1.1.-.-
General function: Lipid transport and metabolism
Specific function: Putative oxidoreductase.

Associated metabolites
NADP; NAD